Carbamoyl phosphate degradation in Staphylococcus aureus (strain NCTC 8325 / PS 47)

Class: Metabolic intermediate metabolism

Sub-pathway: CO(2) and NH(3) from carbamoyl phosphate
Step 1 of 1: Carbamate kinase 1, gene arcC1 (SAOUHSC_01129), UniProt Q2FZA9, EC 2.7.2.2
  hydrogencarbonate + NH4(+) + ATP = carbamoyl phosphate + ADP + H2O + H(+) [RHEA:10152]
  Location: Cytoplasm
Step 1 of 1: Carbamate kinase 2, gene arcC2 (SAOUHSC_02965), UniProt Q7X2S2, EC 2.7.2.2
  hydrogencarbonate + NH4(+) + ATP = carbamoyl phosphate + ADP + H2O + H(+) [RHEA:10152]
  Location: Cytoplasm
